Candidate Homo sapiens genes, from OCR of the figure and alias matching: METTL3, BMF, YTHDF2, IGF2BP2, SEC62, XIAP, TRAF2
Candidate Mus musculus genes, from OCR of the figure and alias matching: Mettl3, Bmf, Bc1, Ythdf2, Igf2bp2, Sec62, Xiap, Traf2

Caption: N6-methyladenosine and cell apoptosis associated signaling pathway. N6-methyladenosine can get involved in three key apoptosis associated signaling pathways as follows-. a In the mitochondrial pathway, m6A modification can affect cell apoptosis by regulating the fate of Bcl-2 and BMF. b In endoplasmic reticulum pathway, m6A modification can affect cell apoptosis by regulating SEC62. c In death receptor pathway, m6A modification can influences cell apoptosis by regulating TNFRSF2
Paper: N6-methyladenosine-dependent signalling in cancer progression and insights into cancer therapies. Fenghua Tan, et al. J Exp Clin Cancer Res. 2021;40:146. PMC8082653, F3
Pathway figure: N6-methyladenosine-dependent signalling in cancer progression and insights into cancer therapies
